iYO844: Amino acids and related molecules
Organism: Bacillus subtilis subsp. subtilis str. 168
207 reactions and 153 genes.

- N2-Acetyl-L-ornithine + H2O => Acetate + L Ornithine in the cytosol. Acetylornithine deacetylase (EC 3.5.1.16, 3.5.1.14), encoded by thiQ.
- N6 Acetyl LL 2 6 diaminopimelate + H2O <=> LL-2,6-Diaminoheptanedioate + Acetate in the cytosol. N6 acetyl LL 2 6 diaminoheptanedioate amidohydrolase, encoded by dapI.
- LL-2,6-Diaminoheptanedioate <=> Meso-2,6-Diaminoheptanedioate in the cytosol. Diaminopimelate epimerase (EC 5.1.1.7), encoded by dapF.
- Meso-2,6-Diaminoheptanedioate + H+ => CO2 + L-Lysine in the cytosol. Diaminopimelate decarboxylase (EC 4.1.1.20), encoded by lysA.
- L-Lysine <=> (3S)-3,6-Diaminohexanoate in the cytosol. Lysine 2,3-aminomutase (EC 5.4.3.2), encoded by kamA.
- H+ + L-Lysine => 1,5-Diaminopentane + CO2 in the cytosol. Lysine decarboxylase (EC 4.1.1.18), encoded by yaaO.
- O-Acetyl-L-serine + Selenide <=> Acetate + S-Sulfo-L-cysteine in the cytosol. Cysteine synthase  Selenide, encoded by cysK.
- O-Acetyl-L-serine + Reduced thioredoxin + Thiosulfate <=> Acetate + L-Cysteine + H+ + Sulfite + Oxidized thioredoxin in the cytosol. Cysteine synthase  Thiosulfate (EC 4.2.99.8, 2.5.1.49, 2.5.1.47), encoded by cysK.
- L-Cysteine + O-Succinyl-L-homoserine => L-Cystathionine + H+ + Succinate in the cytosol. O-succinylhomoserine lyase (L-cysteine) (EC 2.5.1.48), encoded by metI.
- L-Cystathionine + H2O => 2-Oxobutanoate + L-Cysteine + Ammonium in the cytosol. Cystathionine g lyase (EC 4.4.1.1), encoded by mccB.
- 2-Oxobutanoate + H+ + Pyruvate => (S)-2-Aceto-2-hydroxybutanoate + CO2 in the cytosol. 2-aceto-2-hydroxybutanoate synthase (EC 2.2.1.6), encoded by alsS or (ilvB and ilvH).
- (S)-2-Aceto-2-hydroxybutanoate + H+ + NADPH <=> (R)-2,3-Dihydroxy-3-methylpentanoate + NADP+ in the cytosol. Ketol-acid reductoisomerase (2-Acetolactate) (EC 1.1.1.86), encoded by ilvC.
- (R)-2,3-Dihydroxy-3-methylpentanoate => (S)-3-Methyl-2-oxopentanoate + H2O in the cytosol. Dihydroxy-acid dehydratase (2,3-dihydroxy-3-methylpentanoate) (EC 4.2.1.9), encoded by ilvD.
- 2-Oxoglutarate + L-Isoleucine <=> (S)-3-Methyl-2-oxopentanoate + L-Glutamate in the cytosol. Isoleucine transaminase (EC 2.6.1.42), encoded by ilvE or ilvK.
- 4-Aminobutanoate + 2-Oxoglutarate <=> L-Glutamate + Succinic semialdehyde in the cytosol. 4-aminobutyrate transaminase (EC 2.6.1.19), encoded by gabT.
- Acetyl-CoA + L-Glutamate => N-Acetyl-L-glutamate + CoA + H+ in the cytosol. N-acetylglutamate synthase (EC 2.3.1.1), encoded by argJ.
- N-Acetyl-L-glutamate + ATP => N-Acetyl-L-glutamyl 5-phosphate + ADP in the cytosol. Acetylglutamate kinase (EC 2.7.2.8), encoded by argB.
- N-Acetyl-L-glutamate 5-semialdehyde + NADP+ + Phosphate <=> N-Acetyl-L-glutamyl 5-phosphate + H+ + NADPH in the cytosol. N-acetyl-g-glutamyl-phosphate reductase (EC 1.2.1.38), encoded by argC.
- N2-Acetyl-L-ornithine + L-Glutamate <=> N-Acetyl-L-glutamate + L Ornithine in the cytosol. Ornithine transacetylase (EC 2.3.1.35), encoded by argJ.
- Carbamoyl phosphate + L Ornithine <=> L-Citrulline + H+ + Phosphate in the cytosol. Ornithine carbamoyltransferase (EC 2.1.3.3), encoded by argF.
- L-Aspartate + ATP + L-Citrulline <=> AMP + N(omega)-(L-Arginino)succinate + H+ + Diphosphate in the cytosol. Argininosuccinate synthase (EC 6.3.4.5), encoded by argG.
- N(omega)-(L-Arginino)succinate <=> L-Arginine + Fumarate in the cytosol. Argininosuccinate lyase (EC 4.3.2.1), encoded by argH.
- L-Arginine + ATP <=> ADP + L Arginine phosphate + H+ in the cytosol. ATPL arginine N phosphotransferase (EC 2.7.3.3), no gene assigned.
- L-Arginine + H+ => Agmatine + CO2 in the cytosol. Arginine decarboxylase (EC 4.1.1.19), encoded by speA.
- Agmatine + H2O => Putrescine + Urea in the cytosol. Agmatinase (EC 3.5.3.11), encoded by speB.
- S-Adenosylmethioninamine + Putrescine => 5-Methylthioadenosine + H+ + Spermidine in the cytosol. Spermidine synthase (EC 2.5.1.16), encoded by speE.
- 5-Methylthioadenosine + H2O => 5-Methylthio-D-ribose + Adenine in the cytosol. Methylthioadenosine nucleosidase (EC 3.2.2.9, 3.2.2.16), encoded by mtnN.
- 5-Methylthio-D-ribose + ATP => 5-Methylthio-5-deoxy-D-ribose 1-phosphate + ADP + H+ in the cytosol. 5-methylthioribose kinase (EC 2.7.1.100), encoded by mtnK.
- 5-Methylthio-5-deoxy-D-ribose 1-phosphate <=> 5-Methylthio-5-deoxy-D-ribulose 1-phosphate in the cytosol. 5-methylthioribose-1-phosphate isomerase (EC 5.3.1.23), encoded by mtnA.
- 5-Methylthio-5-deoxy-D-ribulose 1-phosphate => 2,3-diketo-5-methylthio-1-phosphopentane + H2O in the cytosol. 5-Methylthio-5-deoxy-D-ribulose 1-phosphate dehydratase (EC 4.2.1.109), encoded by mtnB.
- 2,3-diketo-5-methylthio-1-phosphopentane <=> 2 hydroxy 3 keto 5 methylthiopentenyl 1 phosphate + H+ in the cytosol. 2 3 diketo 5 methylthiopentyl 1 phosphate enolase (EC 5.3.2.5, 3.1.3.77), encoded by mtnW.
- 2 hydroxy 3 keto 5 methylthiopentenyl 1 phosphate + H2O => 1 2 dihydroxy 3 keto 5 methylthiopentene + H+ + Phosphate in the cytosol. 2 hydroxy 3 keto 5 methylthiopentenyl 1 phosphate phophatase, encoded by mtnX.
- 1 2 dihydroxy 3 keto 5 methylthiopentene + O2 => 2-keto-4-methylthiobutyrate + Formate in the cytosol. 1 2 dihydroxy 3 keto 5 methylthiopentene dioxygenase  2 keto 4 methylthiobutyrate, encoded by mtnD.
- 2-keto-4-methylthiobutyrate + L-Aspartate => L-Methionine + Oxaloacetate in the cytosol. 2 keto 4 methylthiobutyrate transamination, encoded by mtnE.
- ATP + Glycine + L-Methionine => ADP + Gly Met + H+ + Phosphate in the cytosol. L amino acid ligase  Gly Met, encoded by bacD.
- L-Alanine + ATP + L-Methionine => ADP + Ala Met + H+ + Phosphate in the cytosol. L amino acid ligase  Ala Met, encoded by bacD.
- ATP + L-Methionine + L-Serine => ADP + H+ + Phosphate + Ser Met in the cytosol. L amino acid ligase  Ser Met, encoded by bacD.
- ATP + L-Methionine + L-Threonine => ADP + H+ + Phosphate + Thr Met in the cytosol. L amino acid ligase  Thr Met, encoded by bacD.
- ATP + 2 L-Methionine => ADP + H+ + Met Met + Phosphate in the cytosol. L amino acid ligase  met met, encoded by bacD.
- ATP + L-Methionine + L-Phenylalanine => ADP + H+ + Met Phe + Phosphate in the cytosol. L amino acid ligase  met phe, encoded by bacD.
- ATP + L-Methionine + L-Tyrosine => ADP + H+ + Met Tyr + Phosphate in the cytosol. L amino acid ligase  Met Tyr, encoded by bacD.
- Hydrogen peroxide + L-Methionine => H2O + L methionine R oxide in the cytosol. L methionine R oxide  H2O2, encoded by msrB.
- L methionine R oxide + Reduced thioredoxin => H2O + L-Methionine + Oxidized thioredoxin in the cytosol. L methionine R oxide reductase  trdrd, encoded by msrB.
- Hydrogen peroxide + L-Methionine => H2O + L Methionine S oxide in the cytosol. L methionine S oxide reductase  H2O2, encoded by msrA.
- L Methionine S oxide + Reduced thioredoxin => H2O + L-Methionine + Oxidized thioredoxin in the cytosol. L methionine S oxide reductase  trdrd (EC 1.8.4.14, 1.8.4.13), encoded by msrA.
- ATP + H2O + L-Methionine => S-Adenosyl-L-methionine + Phosphate + Diphosphate in the cytosol. Methionine adenosyltransferase (EC 2.5.1.6), encoded by metK.
- S-Adenosyl-L-methionine + H+ <=> S-Adenosylmethioninamine + CO2 in the cytosol. Adenosylmethionine decarboxylase (EC 4.1.1.50), encoded by speD.
- S-Adenosylmethioninamine + Spermidine => 5-Methylthioadenosine + H+ + Spermine in the cytosol. Spermine synthase (EC 2.5.1.22, 2.5.1.16), encoded by speE.
- 2 Acetyl-CoA + Spermine => 2 CoA + N1 N12 Diacetylspermine + 2 H+ in the cytosol. Spermidine acetyltransferase  spermine, encoded by bltD.
- S-Adenosyl-L-methionine + Cytosine <=> 5-Methylcytosine + S-Adenosyl-L-homocysteine + H+ in the cytosol. Cytosine 5 methyltransferase (EC 2.1.1.37), encoded by mtbP.
- ATP + L-Histidine + L-Methionine => ADP + H+ + Met His + Phosphate in the cytosol. L amino acid ligase  met his, encoded by bacD.
- 2-Oxoglutarate + L-Aspartate <=> L-Glutamate + Oxaloacetate in the cytosol. Aspartate transaminase (EC 2.6.1.1), encoded by aspB.
- N2-Acetyl-L-ornithine + 2-Oxoglutarate <=> N-Acetyl-L-glutamate 5-semialdehyde + L-Glutamate in the cytosol. Acetylornithine transaminase (EC 2.6.1.11), encoded by argD.
- N Acetyl L 2 amino 6 oxopimelate + L-Glutamate => N6 Acetyl LL 2 6 diaminopimelate + 2-Oxoglutarate in the cytosol. Acetyl L L diaminopimelate aminotransferase, encoded by dapX.
- 2-Oxoglutarate + L-Alanine <=> L-Glutamate + Pyruvate in the cytosol. L-alanine transaminase (EC 2.6.1.2), encoded by yugH.
- ATP + L-Glutamate + Ammonium => ADP + L-Glutamine + H+ + Phosphate in the cytosol. Glutamine synthetase (EC 6.3.1.2), encoded by glnA.
- Chorismate + L-Glutamine => Anthranilate + L-Glutamate + H+ + Pyruvate in the cytosol. Anthranilate synthase (EC 4.1.3.27), encoded by pabA and trpE.
- Anthranilate + 5-Phospho-alpha-D-ribose 1-diphosphate => Diphosphate + N-(5-Phospho-D-ribosyl)anthranilate in the cytosol. Anthranilate phosphoribosyltransferase (EC 2.4.2.18), encoded by trpD.
- N-(5-Phospho-D-ribosyl)anthranilate <=> 1-(2-Carboxyphenylamino)-1-deoxy-D-ribulose 5-phosphate in the cytosol. Phosphoribosylanthranilate isomerase (irreversible) (EC 5.3.1.24), encoded by trpF.
- 1-(2-Carboxyphenylamino)-1-deoxy-D-ribulose 5-phosphate + H+ => C'-(3-Indolyl)-glycerol 3-phosphate + CO2 + H2O in the cytosol. Indole-3-glycerol-phosphate synthase (EC 4.1.1.48), encoded by trpC.
- C'-(3-Indolyl)-glycerol 3-phosphate + L-Serine => Glyceraldehyde 3-phosphate + H2O + L-Tryptophan in the cytosol. Tryptophan synthase (indoleglycerol phosphate) (EC 4.2.1.20), encoded by trpB and trpA.
- L-Alanine + ATP + L-Tryptophan => ADP + Ala Trp + H+ + Phosphate in the cytosol. L amino acid ligase  ala trp, encoded by bacD.
- ATP + L-Serine + L-Tryptophan => ADP + H+ + Phosphate + Ser Trp in the cytosol. L amino acid ligase  ser trp, encoded by bacD.
- ATP + L-Glutamate => ADP + L-Glutamate 5-phosphate in the cytosol. Glutamate 5-kinase (EC 2.7.2.11), encoded by proB or proJ.
- L-Glutamate 5-phosphate + H+ + NADPH => L-Glutamate 5-semialdehyde + NADP+ + Phosphate in the cytosol. Glutamate-5-semialdehyde dehydrogenase (EC 1.2.1.41), encoded by proA.
- L-Glutamate 5-semialdehyde <=> 1-Pyrroline-5-carboxylate + H2O + H+ in the cytosol. L-glutamate 5-semialdehyde dehydratase (spontaneous), no gene assigned.
- 1-Pyrroline-5-carboxylate + 2 H2O + NAD+ => L-Glutamate + H+ + NADH in the cytosol. 1-pyrroline-5-carboxylate dehydrogenase (EC 1.5.1.12, 1.2.1.88), encoded by rocA.
- L-Glutamate + H2O + NAD+ => 2-Oxoglutarate + H+ + NADH + Ammonium in the cytosol. Glutamate dehydrogenase  NAD (EC 1.4.1.3, 1.4.1.2, 1.4.1.4), encoded by gudB or rocG.
- 2-Oxoglutarate + L-Glutamine + H+ + NADPH => 2 L-Glutamate + NADP+ in the cytosol. Glutamate synthase (NADPH) (EC 1.4.1.13), encoded by gltA and gltB.
- D-Glutamate <=> L-Glutamate in the cytosol. Glutamate racemase (EC 5.1.1.3), encoded by murI or rcmE.
- L-Glutamate + 3-(Imidazol-4-yl)-2-oxopropyl phosphate <=> 2-Oxoglutarate + H+ + L-Histidinol phosphate in the cytosol. Histidinol phosphate transaminase (EC 2.6.1.9), encoded by hisH or hisC.
- 2-Oxoglutarate + L-Leucine <=> 4-Methyl-2-oxopentanoate + L-Glutamate in the cytosol. Leucine transaminase (EC 2.6.1.42, 2.6.1.6, 2.6.1.67), encoded by ilvK or ilvE.
- H2O + L-Leucine + NAD+ <=> 4-Methyl-2-oxopentanoate + H+ + NADH + Ammonium in the cytosol. L leucine dehydrogenase (EC 1.4.1.9), encoded by bcd.
- 2-Oxoglutarate + L-Phenylalanine <=> L-Glutamate + Phenylpyruvate in the cytosol. Phenylalanine transaminase (EC 2.6.1.57, 2.6.1.5, 2.6.1.9, 2.6.1.1), encoded by hisC or hisH.
- 3-Phosphohydroxypyruvate + L-Glutamate <=> 2-Oxoglutarate + O-Phospho-L-serine in the cytosol. Phosphoserine transaminase (EC 2.6.1.52), encoded by serC.
- 2-Oxoglutarate + L Ornithine => L-Glutamate 5-semialdehyde + L-Glutamate in the cytosol. Ornithine transaminase (EC 2.6.1.13), encoded by rocD.
- 2-Oxoglutarate + L-Tyrosine <=> 3-(4-Hydroxyphenyl)pyruvate + L-Glutamate in the cytosol. Tyrosine transaminase (EC 2.6.1.57, 2.6.1.5, 2.6.1.9, 2.6.1.1), encoded by hisC or hisH.
- 2-Oxoglutarate + L-Valine <=> 3-Methyl-2-oxobutanoate + L-Glutamate in the cytosol. Valine transaminase (EC 2.6.1.42, 2.6.1.6), encoded by ilvK or ilvE.
- 3-Methyl-2-oxobutanoate + Acetyl-CoA + H2O => 3-Carboxy-3-hydroxy-4-methylpentanoate + CoA + H+ in the cytosol. 2-isopropylmalate synthase (EC 2.3.3.13), encoded by leuA.
- 2-Isopropylmaleate + H2O <=> 3-Carboxy-3-hydroxy-4-methylpentanoate in the cytosol. 2-isopropylmalate hydratase (EC 4.2.1.33), encoded by leuC and leuD.
- H2O + NAD+ + L-Valine <=> 3-Methyl-2-oxobutanoate + H+ + NADH + Ammonium in the cytosol. Valine dehydrogenase (EC 1.4.1.23, 1.4.1.9), encoded by bcd.
- H2O + O-Phospho-L-serine => Phosphate + L-Serine in the cytosol. Phosphoserine phosphatase (L-serine) (EC 3.1.3.3), encoded by rsbX.
- L-Homocysteine + L-Serine => L-Cystathionine + H2O in the cytosol. Cystathionine beta synthase (EC 4.2.1.22), encoded by mccA.
- L-Cystathionine + H2O => L-Homocysteine + Ammonium + Pyruvate in the cytosol. Cystathionine b-lyase (EC 4.4.1.8), encoded by metC.
- 5-Methyltetrahydrofolate + L-Homocysteine => H+ + L-Methionine + 5,6,7,8-Tetrahydrofolate in the cytosol. Methionine synthase (EC 2.1.1.13), encoded by metE.
- L-Serine + 5,6,7,8-Tetrahydrofolate <=> Glycine + H2O + 5,10-Methylenetetrahydrofolate in the cytosol. Glycine hydroxymethyltransferase, reversible (EC 2.1.2.1), encoded by glyA.
- Glycine + H2O + O2 => Glyoxylate + Hydrogen peroxide + Ammonium in the cytosol. Glycine oxidase (EC 1.4.3.19, 1.4.3.3), encoded by thiO.
- Acetyl-CoA + Glycine <=> L-2-Amino-3-oxobutanoate + CoA in the cytosol. Glycine C-acetyltransferase (EC 2.3.1.29, 2.3.1.37), encoded by kbl.
- L-Alanine + ATP + Glycine => L alanylglycine + ADP + H+ + Phosphate in the cytosol. L amino acid ligase  L alanylglycine, encoded by bacD.
- ATP + Glycine + L-Phenylalanine => ADP + Gly Phe + H+ + Phosphate in the cytosol. L amino acid ligase  gly phe, encoded by bacD.
- ATP + 2 Glycine => ADP + Glycylglycine + H+ + Phosphate in the cytosol. L amino acid ligase  L glycine L glycine, encoded by bacD.
- ATP + Glycine + L-Leucine => ADP + Gly Leu + H+ + Phosphate in the cytosol. L amino acid ligase  Gly Leu, encoded by bacD.
- ATP + Glycine + L-Tyrosine => ADP + Gly Try + H+ + Phosphate in the cytosol. L amino acid ligase  gly tyr, encoded by bacD.
- ATP + Glycine + L-Serine => L Serylglycine + ADP + H+ + Phosphate in the cytosol. L amino acid ligase  L serylglycine, encoded by bacD.
- ATP + L-Glutamine + Glycine => ADP + Gly Gln + H+ + Phosphate in the cytosol. L amino acid ligase  gly gln, encoded by bacD.
- ATP + Glycine + L-Threonine => Thr Gly + ADP + H+ + Phosphate in the cytosol. L amino acid ligase  thr gly, encoded by bacD.
- ATP + L-Cysteine + Glycine => ADP + Gly Cys + H+ + Phosphate in the cytosol. L amino acid ligase  Gly Cys, encoded by bacD.
- L-Aspartate 4-semialdehyde + Pyruvate => 2,3-Dihydrodipicolinate + 2 H2O + H+ in the cytosol. Dihydrodipicolinate synthase, encoded by dapA.
- 2,3-Dihydrodipicolinate + H+ + NADPH => NADP+ + 2,3,4,5-Tetrahydrodipicolinate in the cytosol. Dihydrodipicolinate reductase (NADPH) (EC 1.3.1.26), encoded by dapB.
- Acetyl-CoA + H2O + 2,3,4,5-Tetrahydrodipicolinate => N Acetyl L 2 amino 6 oxopimelate + CoA in the cytosol. Tetrahydrodipicolinate acetyltransferase (EC 2.3.1.-, 2.3.1.89), encoded by dapH.
- H+ + 2 Pyruvate => (S)-2-Acetolactate + CO2 in the cytosol. Acetolactate synthase (EC 2.2.1.6), encoded by (ilvB and ilvH) or alsS.
- (R)-2,3-Dihydroxy-3-methylbutanoate + NADP+ <=> (S)-2-Acetolactate + H+ + NADPH in the cytosol. Ketol-acid reductoisomerase (2,3-dihydroxy-3-methylbutanoate) (EC 1.1.1.86, 1.1.1.383), encoded by ilvC.
- ATP + L-Isoleucine + L-Serine => ADP + H+ + Phosphate + Ser Ile in the cytosol. L amino acid ligase  Ser Ile, encoded by bacD.
- ATP + L-Serine + L-Valine => ADP + H+ + Phosphate + Ser Val in the cytosol. L amino acid ligase  Ser Val, encoded by bacD.
- ATP + L-Leucine + L-Serine => ADP + H+ + Phosphate + Ser Leu in the cytosol. L amino acid ligase  ser leu, encoded by bacD.
- ATP + L-Phenylalanine + L-Serine => ADP + H+ + Phosphate + Ser Phe in the cytosol. L amino acid  ser phe, encoded by bacD.
- ATP + L-Serine + L-Tyrosine => ADP + H+ + Phosphate + Ser Tyr in the cytosol. L amino acid ligase  Ser Tyr, encoded by bacD.
- Acetyl-CoA + L-Serine <=> O-Acetyl-L-serine + CoA in the cytosol. Serine O-acetyltransferase (EC 2.3.1.30), encoded by cysE.
- O-Acetyl-L-serine + Hydrogen sulfide => Acetate + L-Cysteine in the cytosol. Cysteine synthase (EC 2.5.1.47, 2.5.1.65), encoded by cysK.
- L-Cysteine + H2O => Hydrogen sulfide + H+ + Ammonium + Pyruvate in the cytosol. Tryptophanase  L cysteine (EC 4.4.1.28, 4.4.1.8, 4.4.1.1), encoded by mccB.
- Hydrogen sulfide + O-Succinyl-L-homoserine => L-Homocysteine + Succinate in the cytosol. O succinylhomoserine lyase  H2S (EC 2.5.1.48, 2.5.1.-), encoded by metI.
- O-Acetyl-L-serine + Thiosulfate => Acetate + S-Sulfo-L-cysteine in the cytosol. O-acetyl-L-serine sulfhydrylase (EC 2.5.1.47), encoded by cysK or metI.
- L-Serine => Ammonium + Pyruvate in the cytosol. L-serine deaminase (EC 4.3.1.15, 4.3.1.19, 4.3.1.17), encoded by sdaAB and sdaAA.
- ATP + L-Glutamine + L-Serine => ADP + H+ + Phosphate + Ser Gln in the cytosol. L amino acid ligase  ser gln, encoded by bacD.
- ATP + L-Histidine + L-Serine => ADP + H+ + Phosphate + Ser His in the cytosol. L amino acid ligase  ser his, encoded by bacD.
- L-Alanine + ATP + L-Serine => ADP + H+ + Phosphate + Ser Ala in the cytosol. L amino acid ligase  Ser Ala, encoded by bacD.
- L-Alanine + ATP + L-Serine => ADP + Ala Ser + H+ + Phosphate in the cytosol. L amino acid ligase  Ala Ser, encoded by bacD.
- ATP + 2 L-Serine => ADP + H+ + Phosphate + Ser Ser in the cytosol. L amino acid ligase  Ser Ser, encoded by bacD.
- H2O + L-Histidinol phosphate => L-Histidinol + Phosphate in the cytosol. Histidinol-phosphatase (EC 3.1.3.15), encoded by hisK.
- H2O + L-Histidinol + 2 NAD+ => 3 H+ + L-Histidine + 2 NADH in the cytosol. Histidinol dehydrogenase (EC 1.1.1.23), encoded by hisD.
- L-Histidine <=> Ammonium + Urocanate in the cytosol. Histidase r (EC 4.3.1.3), encoded by hutH.
- H2O + Urocanate => 4-Imidazolone-5-propanoate in the cytosol. Urocanase (EC 4.2.1.49), encoded by hutU.
- 4-Imidazolone-5-propanoate + H2O => N-Formimidoyl-L-glutamate in the cytosol. Imidazolonepropionase (EC 3.5.2.7), encoded by hutI.
- N-Formimidoyl-L-glutamate + H2O => Formamide + L-Glutamate in the cytosol. Formimidoylglutamase (EC 3.5.3.8), encoded by hutG.
- L-Alanine + ATP + L-Histidine => ADP + Ala His + H+ + Phosphate in the cytosol. L amino acid ligase  ala his, encoded by bacD.
- 1-Pyrroline-5-carboxylate + 2 H+ + NADPH => NADP+ + L-Proline in the cytosol. Pyrroline-5-carboxylate reductase (EC 1.5.1.2), encoded by proCC or proH or proI.
- NAD+ + L-Proline => 1-Pyrroline-5-carboxylate + 2 H+ + NADH in the cytosol. Proline oxidase  L proline  NAD (EC 1.5.1.2, 1.5.99.8), encoded by putB.
- L-Aspartate + ATP + L-Glutamine + H2O => AMP + L-Asparagine + L-Glutamate + H+ + Diphosphate in the cytosol. Asparagine synthase (glutamine-hydrolysing) (EC 6.3.5.4), encoded by asnB or asnO or asnH.
- L-Asparagine + H2O => L-Aspartate + Ammonium in the cytosol. L-asparaginase (EC 3.5.1.38, 3.5.5.4, 3.5.1.1), encoded by ansA.
- L-Aspartate + ATP <=> 4-Phospho-L-aspartate + ADP in the cytosol. Aspartate kinase (EC 2.7.2.4), encoded by dapG or lysCA or thrD.
- L-Aspartate 4-semialdehyde + NADP+ + Phosphate <=> 4-Phospho-L-aspartate + H+ + NADPH in the cytosol. Aspartate-semialdehyde dehydrogenase (EC 1.2.1.11), encoded by asd.
- L-Aspartate => Fumarate + Ammonium in the cytosol. L-aspartase (EC 4.3.1.1), encoded by ansB.
- L-Alanine + L-Asparagine + ATP => ADP + Ala Asn + H+ + Phosphate in the cytosol. L amino acid ligase  ala asn, encoded by bacD.
- 2 ATP + L-Glutamine + H2O + Bicarbonate => 2 ADP + Carbamoyl phosphate + L-Glutamate + 2 H+ + Phosphate in the cytosol. Carbamoyl-phosphate synthase (glutamine-hydrolysing) (EC 6.3.5.5), encoded by (carA and carB) or (pyrAA and pyrAB).
- L-Glutamine + H2O => L-Glutamate + Ammonium in the cytosol. Glutaminase (EC 6.3.5.2, 4.3.3.6, 6.3.5.5, 1.4.7.1, 6.3.5.4, 3.5.1.2, 6.3.4.2, 1.4.1.13, 3.5.1.38), encoded by glsA or glsB.
- D-Fructose 6-phosphate + L-Glutamine => D-Glucosamine 6-phosphate + L-Glutamate in the cytosol. Glutamine-fructose-6-phosphate transaminase (EC 2.6.1.16), encoded by glmS.
- L-Glutamine + 5-[(5-phospho-1-deoxyribulos-1-ylamino)methylideneamino]-1-(5-phosphoribosyl)imidazole-4-carboxamide => 5-Amino-1-(5-Phospho-D-ribosyl)imidazole-4-carboxamide + D-erythro-1-(Imidazol-4-yl)glycerol 3-phosphate + L-Glutamate + 2 H+ in the cytosol. Imidazole glycerol 3 phosphate synthase (EC 4.1.3.-, 2.4.2.-), encoded by hisF.
- D-erythro-1-(Imidazol-4-yl)glycerol 3-phosphate + H+ => H2O + 3-(Imidazol-4-yl)-2-oxopropyl phosphate in the cytosol. Imidazoleglycerol phosphate dehydratase (EC 4.2.1.19), encoded by hisB.
- L-Alanine + ATP + L-Glutamine => ADP + Ala Gln + H+ + Phosphate in the cytosol. L amino acid ligase  ala gln (EC 6.3.2.28), encoded by bacD.
- ATP + L-Glutamine + L-Threonine => ADP + H+ + Phosphate + Thr Gln in the cytosol. L amino acid ligase  thr gln, encoded by bacD.
- 1 2 dihydroxy 3 keto 5 methylthiopentene + O2 => 3 Methylthiopropionate + Carbon monoxide + Formate in the cytosol. 1 2 dihydroxy 3 keto 5 methylthiopentene dioxygenase  3 methylthiopropionate, encoded by mtnD.
- Acetyl-CoA + Spermidine => N1-Acetylspermidine + CoA + H+ in the cytosol. Spermidine acetyltransferase (EC 2.3.1.57), encoded by bltD.
- H2O + 2 H+ + Urea => CO2 + 2 Ammonium in the cytosol. Urease (EC 3.5.1.5), encoded by ureA and ureB and ureC.
- L-Arginine + H2O => L Ornithine + Urea in the cytosol. Arginase (EC 3.5.3.1), encoded by argI.
- H2O + NADP+ + Succinic semialdehyde => 2 H+ + NADPH + Succinate in the cytosol. Succinate-semialdehyde dehydrogenase (NADP) (EC 1.2.1.79, 1.2.1.16), encoded by gabD.
- (R)-2,3-Dihydroxy-3-methylpentanoate => R 2 Oxo 3 methylpentanoate + H2O in the cytosol. Dihydroxy acid dehydratase  2 3 dihydroxy 3 methylpentanoate, encoded by ilvD.
- H2O + L-Isoleucine + NAD+ <=> R 2 Oxo 3 methylpentanoate + H+ + NADH + Ammonium in the cytosol. Isoleucine dehydrogenase (EC 1.4.1.20, 1.4.1.9), encoded by bcd.
- Adenosine 5'-phosphosulfate + Reduced thioredoxin => AMP + 2 H+ + Sulfite + Oxidized thioredoxin in the cytosol. Adenosine 5'-phosphosulfate reductase; (EC 1.8.4.10), encoded by cysH.
- Adenosine 5'-phosphosulfate + ATP <=> ADP + H+ + 3'-Phosphoadenylyl sulfate in the cytosol. Adenylyl-sulfate kinase (EC 2.7.1.25), encoded by cysC.
- 3'-Phosphoadenylyl sulfate + Reduced thioredoxin => 2 H+ + Adenosine 3',5'-bisphosphate + Sulfite + Oxidized thioredoxin in the cytosol. Phosphoadenylyl-sulfate reductase (thioredoxin) (EC 1.8.4.8), encoded by cysH.
- L-Alanine + H2O + NAD+ => H+ + NADH + Ammonium + Pyruvate in the cytosol. L-alanine dehydrogenase (EC 1.4.1.1), encoded by ald.
- L-Alanine <=> D-Alanine in the cytosol. Alanine racemase (EC 5.1.1.1), encoded by alrA.
- D-Alanine + H2O + O2 => Hydrogen peroxide + Ammonium + Pyruvate in the cytosol. D amino acid oxidase (EC 1.4.3.19, 1.4.3.3), encoded by thiO.
- ATP + 5-Phospho-alpha-D-ribose 1-diphosphate <=> Diphosphate + 1-(5-Phosphoribosyl)-ATP in the cytosol. ATP phosphoribosyltransferase (EC 2.4.2.17), encoded by hisG.
- H2O + 1-(5-Phosphoribosyl)-ATP => H+ + Diphosphate + 1-(5-Phosphoribosyl)-AMP in the cytosol. Phosphoribosyl-ATP pyrophosphatase (EC 3.6.1.31), encoded by hisIE.
- H2O + H+ + 1-(5-Phosphoribosyl)-AMP => 1-(5-Phosphoribosyl)-5-[(5-phosphoribosylamino)methylideneamino]imidazole-4-carboxamide in the cytosol. Phosphoribosyl AMP cyclohydrolase (EC 3.5.4.19), encoded by hisIE.
- 1-(5-Phosphoribosyl)-5-[(5-phosphoribosylamino)methylideneamino]imidazole-4-carboxamide <=> 5-[(5-phospho-1-deoxyribulos-1-ylamino)methylideneamino]-1-(5-phosphoribosyl)imidazole-4-carboxamide in the cytosol. 1-(5-phosphoribosyl)-5-[(5-phosphoribosylamino)methylideneamino)imidazole-4-carboxamide isomerase (EC 5.3.1.16), encoded by hisA.
- D-Erythrose 4-phosphate + H2O + Phosphoenolpyruvate => 2-Dehydro-3-deoxy-D-arabino-heptonate 7-phosphate + Phosphate in the cytosol. 3-deoxy-D-arabino-heptulosonate 7-phosphate synthetase (EC 2.5.1.54), encoded by aroX.
- 2-Dehydro-3-deoxy-D-arabino-heptonate 7-phosphate => 3-Dehydroquinate + Phosphate in the cytosol. 3-dehydroquinate synthase (EC 4.2.3.4), encoded by aroB.
- 3-Dehydroquinate <=> 3-Dehydroshikimate + H2O in the cytosol. 3-dehydroquinate dehydratase, irreversible (EC 4.2.1.10), encoded by aroC.
- 3-Dehydroshikimate + H+ + NADPH <=> NADP+ + Shikimate in the cytosol. Shikimate dehydrogenase (EC 1.1.1.25, 1.1.1.282), encoded by aroE.
- ATP + Shikimate => ADP + H+ + Shikimate 5-phosphate in the cytosol. Shikimate kinase (EC 2.7.1.71), encoded by aroK.
- Phosphoenolpyruvate + Shikimate 5-phosphate <=> 5-O-(1-Carboxyvinyl)-3-phosphoshikimate + Phosphate in the cytosol. 3-phosphoshikimate 1-carboxyvinyltransferase (EC 2.5.1.19), encoded by aroA.
- 5-O-(1-Carboxyvinyl)-3-phosphoshikimate => Chorismate + Phosphate in the cytosol. Chorismate synthase (EC 4.2.3.5), encoded by aroF.
- Chorismate => Prephenate in the cytosol. Chorismate mutase (EC 5.4.99.5), encoded by aroH or thrR or aroX.
- NAD+ + Prephenate => 3-(4-Hydroxyphenyl)pyruvate + CO2 + NADH in the cytosol. Prephenate dehydrogenase (EC 1.3.1.12), encoded by tyrA.
- H+ + Prephenate => CO2 + H2O + Phenylpyruvate in the cytosol. Prephenate dehydratase (EC 4.2.1.91, 4.2.1.51), encoded by pheA.
- D-Alanyl-D-alanine + H2O => 2 D-Alanine in the extracellular space. D alanyl aminopeptidase (EC 3.4.13.22), encoded by dppA.
- (R)-2,3-Dihydroxy-3-methylbutanoate => 3-Methyl-2-oxobutanoate + H2O in the cytosol. Dihydroxy-acid dehydratase (2,3-dihydroxy-3-methylbutanoate) (EC 4.2.1.9), encoded by ilvD.
- N Formyl L methionine + H2O => Formate + L-Methionine in the cytosol. Formylmethionine deformylase (EC 3.5.1.31), encoded by defA.
- L-Glutamyl-tRNA(Glu) + H+ + NADPH => L-Glutamate 1-semialdehyde + NADP+ + TRNA (Glu) in the cytosol. Glutamyl-tRNA reductase (EC 1.2.1.70), encoded by hemA.
- Reduced glutathione + H2O => Cys Gly + L-Glutamate in the extracellular space. Gamma glutamyltransferase (EC 3.4.19.13), encoded by ggt.
- H2O + S 3 Hydroxyisobutyryl CoA => 3-Hydroxy-2-methylpropanoate + CoA + 2 H+ in the cytosol. 3 hydroxyisobutyryl CoA hydrolase (EC 3.1.2.4), no gene assigned.
- 3-Hydroxy-2-methylpropanoate + NAD+ => 2-Methyl-3-oxopropanoate + H+ + NADH in the cytosol. 3 hydroxyisobutyrate dehydrogenase, encoded by yfjR.
- 2-Methyl-3-oxopropanoate + CoA + NAD+ => CO2 + NADH + Propanoyl-CoA in the cytosol. Methylmalonate semialdehyde dehydrogenase (EC 1.2.1.27), encoded by iolA.
- L-Alanine + ATP + L-Isoleucine => ADP + Ala Ile + H+ + Phosphate in the cytosol. L amino acid ligase  Ala Ile, encoded by bacD.
- L 1 Pyrroline 3 hydroxy 5 carboxylate + 2 H2O + NAD+ => 4-Hydroxy-L-glutamate + H+ + NADH in the cytosol. 3 hydroxy 1 pyrroline 5 carboxylate dehydrogenase (EC 1.5.1.12), encoded by rocA.
- L-Alanine + ATP + L-Phenylalanine => ADP + Ala Phe + H+ + Phosphate in the cytosol. L amino acid ligase  Ala phe, encoded by bacD.
- L-Homoserine + NADP+ <=> L-Aspartate 4-semialdehyde + H+ + NADPH in the cytosol. Homoserine dehydrogenase (NADPH) (EC 1.1.1.3), encoded by hom.
- ATP + L-Homoserine => ADP + H+ + O-Phospho-L-homoserine in the cytosol. Homoserine kinase (EC 2.7.1.39), encoded by thrB.
- H2O + O-Phospho-L-homoserine => Phosphate + L-Threonine in the cytosol. Threonine synthase (EC 4.2.3.1), encoded by thrC.
- ATP + 2 L-Threonine => ADP + H+ + Phosphate + Thr Thr in the cytosol. L amino acid ligase  Thr Thr, encoded by bacD.
- ATP + L-Leucine + L-Threonine => ADP + H+ + Phosphate + Thr Leu in the cytosol. L amino acid ligase  Thr Leu, encoded by bacD.
- ATP + L-Phenylalanine + L-Threonine => ADP + H+ + Phosphate + Thr Phe in the cytosol. L amino acid ligase  Thr Phe, encoded by bacD.
- NAD+ + L-Threonine => L-2-Amino-3-oxobutanoate + H+ + NADH in the cytosol. L-threonine dehydrogenase (EC 1.1.1.103), encoded by tdh.
- L-Threonine => 2-Oxobutanoate + Ammonium in the cytosol. L-threonine deaminase (EC 4.3.1.19), encoded by ilvA.
- L-Homoserine + Succinyl-CoA <=> CoA + O-Succinyl-L-homoserine in the cytosol. Homoserine O-succinyltransferase (EC 2.3.1.46), encoded by metAA.
- Methanethiol + O-Succinyl-L-homoserine => H+ + L-Methionine + Succinate in the cytosol. O succinylhomoserine lyase  methanethiol (EC 4.2.99.9), encoded by metI.
- H2O + O-Succinyl-L-homoserine => 2-Oxobutanoate + H+ + Ammonium + Succinate in the cytosol. O succinylhomoserine lyase  elimination   reversible (EC 4.2.99.9, 2.5.1.48), encoded by metI.
- L-Alanine + ATP + L-Valine => ADP + Ala Val + H+ + Phosphate in the cytosol. L amino acid ligase  Ala Val, encoded by bacD.
- L-Alanine + ATP + L-Leucine => ADP + Ala Leu + H+ + Phosphate in the cytosol. L amino acid ligase  Ala Leu, encoded by bacD.
- L-Alanine + ATP + L-Tyrosine => ADP + Ala Tyr + H+ + Phosphate in the cytosol. L amino acid  Ala Tyr, encoded by bacD.
- 3-Carboxy-2-hydroxy-4-methylpentanoate + NAD+ => 3-Carboxy-4-methyl-2-oxopentanoate + H+ + NADH in the cytosol. 3-isopropylmalate dehydrogenase (EC 1.1.1.85), encoded by leuB.
- 3-Carboxy-4-methyl-2-oxopentanoate + H+ => 4-Methyl-2-oxopentanoate + CO2 in the cytosol. 2-Oxo-4-methyl-3-carboxypentanoate decarboxylation (EC 1.1.1.85), no gene assigned.
- 3-Carboxy-2-hydroxy-4-methylpentanoate <=> 2-Isopropylmaleate + H2O in the cytosol. 3-isopropylmalate dehydratase (EC 4.2.1.33), encoded by leuC and leuD.
- CoA + NAD+ + Propanal => H+ + NADH + Propanoyl-CoA in the cytosol. Methylmalonate-semialdehyde dehydrogenase (propanol) (EC 1.2.1.87), encoded by iolA.
- CoA + Malonate semialdehyde + NAD+ => Acetyl-CoA + CO2 + NADH in the cytosol. Methylmalonate-semialdehyde dehydrogenase (malonic semialdehyde) (EC 1.2.1.18, 1.2.1.27), encoded by iolA.
- CoA + S Methylmalonate semialdehyde + NAD+ => CO2 + NADH + Propanoyl-CoA in the cytosol. Methylmalonate semialdehyde dehydrogenase  acylating, encoded by iolA.
- H2O + S-Ribosyl-L-homocysteine => L-Homocysteine + D-Ribose in the cytosol. 5 deoxyribos 5 ylhomocysteinase (EC 4.4.1.21), no gene assigned.
- L-Cysteate => CO2 + Taurine C2H7NO3S in the cytosol. Sulfinoalanine decarboxylase (EC 4.1.1.15, 4.1.1.29), no gene assigned.
- H2O + O2 + Sarcosine => Formaldehyde + Glycine + Hydrogen peroxide in the cytosol. Sarcosine oxidase (EC 1.5.3.1), encoded by thiO.
- 5 H+ + 3 NADH + Nitrite => 2 H2O + 3 NAD+ + Ammonium in the cytosol. Nitrite Reductase (NADH) (EC 1.7.1.4, 1.7.1.15), encoded by nasD and nasE.
- H2O + N-Succinyl-LL-2,6-diaminoheptanedioate => LL-2,6-Diaminoheptanedioate + Succinate in the cytosol. Succinyl-diaminopimelate desuccinylase (EC 3.5.1.18), encoded by yodQ.
- H2O + D-O-Phosphoserine => Phosphate + D-Serine in the cytosol. Phosphoserine phosphatase  D serine (EC 3.1.3.3), encoded by rsbX.
- D-Serine => Ammonium + Pyruvate in the cytosol. D-serine deaminase (EC 4.3.1.18), encoded by dsdA.
- 2 L-Alanine + ATP => ADP + Ala Ala + H+ + Phosphate in the cytosol. L amino acid ligase  Ala Ala, encoded by bacD.
- 3-Phospho-D-glycerate + NAD+ <=> 3-Phosphohydroxypyruvate + H+ + NADH in the cytosol. Phosphoglycerate dehydrogenase (EC 1.1.1.95), encoded by serA.